2-Hydroxy-6-oxo-7-methylocta-2,4-dienoate
KEGG compound C06582

[Properties]
- Formula: C9H12O4
- Exact mass: 184.0736
- Mol weight: 184.19

[Reactions]
- 2-Hydroxy-6-oxo-7-methylocta-2,4-dienoate + H2O <=> 2-Methylpropanoate + 2-Hydroxy-2,4-pentadienoate (R05364, EC 3.7.1.-)
- 2-Hydroxy-3-carboxy-6-oxo-7-methylocta-2,4-dienoate <=> 2-Hydroxy-6-oxo-7-methylocta-2,4-dienoate + CO2 (R05377, EC 4.1.1.-)

[Pathways]
- Xylene degradation (map00622)
- Metabolic pathways (map01100)
- Microbial metabolism in diverse environments (map01120)
- Degradation of aromatic compounds (map01220)

[Modules]
- Cumate degradation, p-cumate => 2-oxopent-4-enoate + 2-methylpropanoate (M00539)

[Cross-references]
- PubChem: 8811
- NIKKAJI: J2.762.452I
